Integrated Metabolomics and Lipidomics Reveal High Accumulation of Glycerophospholipids in Human Astrocytes under the Lipotoxic Effect of Palmitic Acid and Tibolone Protection
Integrated Metabolomics and Lipidomics Reveal High Accumulation of Glycerophospholipids in Human Astrocytes under the Lipotoxic Effect of Palmitic Acid and Tibolone Protection. Ricardo Cabezas, et al. Int J Mol Sci. 2022 Mar;23(5):2474. PMC8910245, F6

Enrichment analysis performed with identified metabolites for endo- and exometabolome, each one represents a significant metabolic pathway (a) Glycerophospholipid metabolism (b) Glycosylphosphatidylinositol (GPI) biosynthesis (c) Linoleic acid metabolism (d) alpha-Linolenic acid metabolism (e) Fatty acid degradation (f) Biosynthesis of unsaturated fatty acids. In red, metabolites identified with the analysis was highlighted. C00157 is phosphatidylcholine or lecithin; C00350 is (3-Phosphatidyl) ethanolamine; C02990 is L-Palmitoylcarnitine and C03242 is Dihomo-gamma-linolenate.
